GFRA4
Organism: Homo sapiens
Protein name: GDNF family receptor alpha-4

Ligands in cell-cell communication lists:
PSPN (Persephin): listed by Baccin 2019 (via LIANA), CellTalkDB, Cellinker (via LIANA), ConnectomeDB2025, EMBRACE (via LIANA), HPMR (via LIANA), LRdb, NicheNet v1, NicheNet v2, OmniPath ligrecextra, Qiao 2014, Ramilowski 2015, connectomeDB2020, iTALK; secreted ligand; literature supported; stimulation; PMID 11116144, 9740802, 11544105
RET (Proto-oncogene tyrosine-protein kinase receptor Ret): listed by Cellinker (via LIANA), NicheNet v1, NicheNet v2; predicted
ARTN (Artemin): listed by NicheNet v1; predicted
GDNF (Glial cell line-derived neurotrophic factor): listed by NicheNet v1; predicted
NRTN (Neurturin): listed by NicheNet v1; predicted
PIK3CB (Phosphatidylinositol 4,5-bisphosphate 3-kinase catalytic subunit beta isoform): listed by NicheNet v1; predicted